Pathway: photosynthesis
Organism: Pisum sativum (Garden pea) (Lathyrus oleraceus)

Class: Energy metabolism

Member: Ferredoxin--NADP reductase, leaf isozyme, chloroplastic, gene PETH, UniProt P10933, EC 1.18.1.2
  2 reduced [2Fe-2S]-[ferredoxin] + NADP(+) + H(+) = 2 oxidized [2Fe-2S]-[ferredoxin] + NADPH [RHEA:20125]
  Cofactors: FAD
  Location: Plastid, chloroplast stroma. Plastid, chloroplast thylakoid membrane; Peripheral membrane protein; Stromal side
Member: Ferredoxin--NADP reductase, root isozyme, chloroplastic, UniProt Q41014, EC 1.18.1.2
  2 reduced [2Fe-2S]-[ferredoxin] + NADP(+) + H(+) = 2 oxidized [2Fe-2S]-[ferredoxin] + NADPH [RHEA:20125]
  Cofactors: FAD
  Location: Plastid, chloroplast
